MNXR203830: reaction in the MetaNetX namespace

Reaction: an N(4)-{beta-D-GlcNAc-(1->2)-alpha-D-Man-(1->3)-[beta-D-GlcNAc-(1->2)-alpha-D-Man-(1->6)]-beta-D-Man-(1->4)-beta-D-GlcNAc-(1->4)-[alpha-L-Fuc-(1->6)]-beta-D-GlcNAc}-L-asparaginyl-[protein] (MNXM1090658) + H2O (WATER) = beta-D-GlcNAc-(1->2)-alpha-D-Man-(1->3)-[beta-D-GlcNAc-(1->2)-alpha-D-Man-(1->6)]-beta-D-Man-(1->4)-beta-D-GlcNAc (MNXM1412843) + an N(4)-{alpha-L-Fuc-(1->6)-beta-D-GlcNAc}-L-asparaginyl-[protein] (MNXM1563556)
Not balanced or not checked.
Compounds:
- an N(4)-{beta-D-GlcNAc-(1->2)-alpha-D-Man-(1->3)-[beta-D-GlcNAc-(1->2)-alpha-D-Man-(1->6)]-beta-D-Man-(1->4)-beta-D-GlcNAc-(1->4)-[alpha-L-Fuc-(1->6)]-beta-D-GlcNAc}-L-asparaginyl-[protein] (MNXM1090658; rheaG:13532)
- H2O (WATER; mnx:WATER), H2O, charge 0, SMILES [H]O[H]
- beta-D-GlcNAc-(1->2)-alpha-D-Man-(1->3)-[beta-D-GlcNAc-(1->2)-alpha-D-Man-(1->6)]-beta-D-Man-(1->4)-beta-D-GlcNAc (MNXM1412843; chebi:233549), C42H71N3O31, charge 0, SMILES CC(=O)N[C@@H]1[C@@H](O)[C@H](O[C@@H]2O[C@H](CO[C@H]3O[C@H](CO)[C@@H](O)[C@H](O)[C@@H]3O[C@@H]3O[C@H](CO)[C@@H](O)[C@H](O)[C@H]3NC(C)=O)[C@@H](O)[C@H](O[C@H]3O[C@H](CO)[C@@H](O)[C@H](O)[C@@H]3O[C@@H]3O[C@H](CO)[C@@H](O)[C@H](O)[C@H]3NC(C)=O)[C@@H]2O)[C@@H](CO)O[C@H]1O
- an N(4)-{alpha-L-Fuc-(1->6)-beta-D-GlcNAc}-L-asparaginyl-[protein] (MNXM1563556; rheaG:20280)

The same reaction in each source database:
- Rhea 84007: an N(4)-{beta-D-GlcNAc-(1->2)-alpha-D-Man-(1->3)-[beta-D-GlcNAc-(1->2)-alpha-D-Man-(1->6)]-beta-D-Man-(1->4)-beta-D-GlcNAc-(1->4)-[alpha-L-Fuc-(1->6)]-beta-D-GlcNAc}-L-asparaginyl-[protein] + H2O = beta-D-GlcNAc-(1->2)-alpha-D-Man-(1->3)-[beta-D-GlcNAc-(1->2)-alpha-D-Man-(1->6)]-beta-D-Man-(1->4)-beta-D-GlcNAc + an N(4)-{alpha-L-Fuc-(1->6)-beta-D-GlcNAc}-L-asparaginyl-[protein]
